Enzyme: germacrene C synthase
EC 4.2.3.60
Class: Lyases > Carbon-oxygen lyases > Acting on phosphates
Systematic name: (2E,6E)-farnesyl-diphosphate diphosphate-lyase (germacrene-C-forming)

Reaction
  (2E,6E)-farnesyl diphosphate = germacrene C + diphosphate

Reactions in KEGG
  trans,trans-Farnesyl diphosphate <=> Germacrene C + Diphosphate (R09624)

Substrates
  (2E,6E)-farnesyl diphosphate

Products
  germacrene C; diphosphate

Pathways
  Sesquiterpenoid and triterpenoid biosynthesis (map00909)

Orthologs
  germacrene C synthase (SSTLE1, K15802)

History
  EC 4.2.3.60 created 2011

References
  Colby SM et al. Germacrene C synthase from Lycopersicon esculentum cv. VFNT cherry tomato: cDNA isolation, characterization, and bacterial expression of the multiple product sesquiterpene cyclase. Proc Natl Acad Sci U S A 95:2216-21 (1998) PMID:9482865
